Pathway figure: TSC1/2 integrates multiple signals to control cell growth and proliferation
Paper: Therapeutic options for lymphangioleiomyomatosis (LAM): where we are and where we are going. Angelo M Taveira-DaSilva, et al. F1000 Med Rep. 2009;1:93. PMC2948329, Figure 2
Possible Homo sapiens genes, matched automatically to the figure's text: TSC1, PDK1, CDK2, RHEB

Caption: Growth factors stimulate the MAPK and insulin signaling pathways, leading to TSC2 phosphorylation and inactivation. TSC1/2 negatively regulates mTORC1 through its actions on Rheb, while it positively regulates mTORC2. The insulin signaling pathway can activate mTORC1 without going through TSC1/2 by Akt phosphorylation of PRAS40, an inhibitor of mTORC1, thereby relieving the inhibition. Similarly, the MAPK signaling pathway can activate mTORC1 without going through TSC1/2 via RSK phosphorylation of raptor, a component of the mTORC1 complex, leading to mTORC1 activation. Activation of mTORC1 leads to protein translation and to a negative feedback loop on the activation of the insulin and MAPK signaling pathways. In the presence of amino acids, the Rag GTPase heterodimers promote the localization of mTORC1 to cellular compartments containing Rheb, thereby promoting mTORC1 activation. In conditions of low cellular energy or hypoxia, AMPK phosphorylates and activates TSC2, while hypoxia increases the transcription of REDD1, which also activates TSC2, leading to inhibition of translation. TSC2 binds p27Kip1, a cyclin-dependent kinase inhibitor, stabilizing it and resulting in inhibition of cell cycle progression. Sirolimus, or rapamycin, inhibits mTORC1, while CI-1040 is an MAPK/ERK inhibitor. Roscovitine is an inhibitor of CDK2. 4E-BP1, factor 4E-binding protein 1; Akt, protein kinase B; AMPK, AMP-dependent protein kinase; CDK2, cyclin-dependent kinase 2; ERK1/2, extracellular signal-regulated kinase; MAPK, mitogen-activated protein kinase; mTORC, mammalian target of rapamycin complex; PDK1, pyruvate dehydrogenase kinase, isozyme 1; PI3K, phosphoinositide 3-kinase; PRAS40, proline-rich protein kinase B substrate of 40 kDa; Rag, Ras-related small GTP-binding protein; REDD1, regulated in the development and DNA damage response 1; Rheb, Ras homolog enriched in brain; RSK, p90 ribosomal S6 kinase; S6K1, S6 kinase 1; TSC, tuberous sclerosis complex.
